beta-glucoside degradation locus of Escherichia coli (PUL0321)

Experimentally studied polysaccharide utilization locus (dbCAN-PUL).
Substrate: beta-glucoside
Direction: degradation
Organism: Escherichia coli
Genome: NC_007946.1, 1676979-1683154
Loci: bgcAHIFER
Evidence: enzyme activity assay, transposon mutagenesis
PMID: 19233952
CAZyme families: GH1
Paper: Characterization of a beta-glucoside operon (bgc) prevalent in septicemic and uropathogenic Escherichia coli strains. 19233952, Appl Environ Microbiol. 2009 Apr;75(8):2284-93. doi: 10.1128/AEM.02621-08. Epub 2009 Feb 20.

Escherichia coli strains, in general, do not ferment cellobiose and aryl-beta-D-glucosidic sugars, although "cryptic" beta-d-glucoside systems have been characterized. Here we describe an additional cryptic operon (bgc) for the utilization of cellobiose and the aryl-beta-d-glucosides arbutin and salicin at low temperature. The bgc operon was identified by the characterization of beta-glucoside-positive mutants of an E. coli septicemia strain (i484) in which the well-studied bgl (aryl-beta-d-glucoside) operon was deleted. These bgc* mutants appeared after 5 days of incubation on salicin indicator plates at 28 degrees C. The bgc operon codes for proteins homologous to beta-glucoside/cellobiose-specific phosphoenolpyruvate-dependent phosphotransfer system permease subunits IIB (BgcE), IIC (BgcF), and IIA (BgcI); a porin (BgcH); and a phospho-beta-D-glucosidase (BgcA). Next to the bgc operon maps the divergent bgcR gene, which encodes a GntR-type transcriptional regulator. Expression of the bgc operon is dependent on the cyclic-AMP-dependent regulator protein CRP and positively controlled by BgcR. In the bgc* mutants, a single nucleotide exchange enhances the activity of the bgc promoter, rendering it BgcR independent. Typing of a representative collection of E. coli demonstrated the prevalence of bgc in strains of phylogenetic group B2, representing mainly extraintestinal pathogens, while it is rare among commensal E. coli strains. The bgc locus is also present in the closely related species Escherichia albertii. Further, bioinformatic analyses demonstrated that homologs of the bgc genes exist in the enterobacterial Klebsiella, Enterobacter, and Citrobacter spp. and also in gram-positive bacteria, indicative of horizontal gene transfer events.

Genes in order:

UTI89_RS08480, 1-1440 (-): CAZyme, GH1
UTI89_RS08485, 1464-3137 (-): transporter, TC 1.B.3.1.3
UTI89_RS08490, 3192-3503 (-): transporter, TC 4.A.3.2.9
UTI89_RS08495, 3531-4853 (-): transporter, TC 4.A.3.2.7
UTI89_RS08500, 4968-5279 (-): transporter, TC 4.A.3.2.9
UTI89_RS08505, 5478-6176 (+): transcription factor, GntR,DBD-SUPERFAMILY + 0037767